Caption: Transcript profiles of the initial steps of type II FAB in Escherichia coli. Malonyl-CoA is synthesized from acetyl-CoA by the action of acetyl-CoA carboxylase, a heterotetramer composed of subunits encoded by accABCD. The malonate moiety is transferred from CoA to ACP by the action of malonyl-CoA:ACP transacylase (FabD). See the work of Magnuson et al. for a full review of the E. coli FAB pathway (). Also shown (inset) are the expression values and Z scores (in parentheses) for FAB genes that exhibited a biologically significant up-regulation in the mevalonate-producing strain (E. coli DP10 containing pBAD33MevT and pBAD18) relative to the inactive-pathway control strain [E. coli DP10 containing pMevT(C159A) and pBAD18] in the microarray analysis. Also shown are the expression profiles for the CFA synthase gene (cfa) as well as two genes in the biotin synthesis pathway, the gene encoding 7,8-diaminopelargonic acid synthase (bioA) and one encoding biotin synthase (bioB).
Paper: Application of Functional Genomics to Pathway Optimization for Increased Isoprenoid Production . Lance Kizer, et al. Appl Environ Microbiol. 2008 May;74(10):3229-3241. PMC2394933, F3
Pathway figure: Transcript profiles of the initial steps of type II FAB in Escherichia coli
